MNXR179533: RXN-8351

Reaction: Mo-molybdopterin (MNXM1104368) + L-cysteine (MNXM738068) = L-alanine (MNXM1105732) + thio-Mo-molybdopterin (MNXM570908)
Not balanced or not checked.

The same reaction in each source database:
- ModelSEED rxn30958 (RXN-8351; reac_1078): L-Cysteine + Molybdoenzyme molybdenum cofactor = L-Alanine + MoOS(OH)Dtpp-mP
